# Cytochrome bo3 ubiquinol oxidase complex
Organism: Escherichia coli K-12
Complex Portal accession: CPX-2102
Also called: ubiquinol:O2 oxidoreductase (H+-transporting); ubiquinol oxidase; ubiquinol oxidase (H+-transporting); cytochrome bb3 oxidase; cytochrome bo oxidase; cytochrome bd-I oxidase; Cytochrome o ubiquinol oxidase complex
Assembly: Heterotetramer

A heme-copper oxidase integral to the bacterial electron transport chain. Electrons are donated by the oxidation of ubiquinol to ubiquinone, transferred to a slow-spinning heme b and subsequently accepted by a binuclear centre consisting of a heme o3 and a copper ion. In the process, the ubiquinol oxidase functions as a proton pump creating a transmembrane electrochemical gradient as 4 hydrogen ions are pumped through the membrane into the periplasmic space while 1/2 O2 molecule is oxidized to water. The electron transport happens exclusively in subunit I (cyoB). Ubiquinol oxidase is the final electron acceptor in the bacterial respiratory chain and thought to possess one of the most important functions in the cellular system due to its anti-oxidant properties.

Properties: Heteroteramer with two heme units (b and O) cofactors and a copper ion as cofactor. All four subunits are transmembrane spanning from the cytoplasm to the periplasm. It is not known exactly where ubiquinol binds but it is most likely subunit I.

Gene Ontology: plasma membrane (GO:0005886); oxidoreduction-driven active transmembrane transporter activity (GO:0015453); aerobic electron transport chain (GO:0019646); cytochrome o ubiquinol oxidase complex (GO:0009319); cytochrome bo3 ubiquinol oxidase activity (GO:0009486); electron transport coupled proton transport (GO:0015990)

Components:
1. 1,4-benzoquinones (CHEBI:132124), 1 copy
2. heme o (CHEBI:24480), 1 copy
3. heme b (CHEBI:26355), 1 copy
4. copper atom (CHEBI:28694), 1 copy
5. cyoB (Cytochrome bo(3) ubiquinol oxidase subunit 1, UniProt P0ABI8), 1 copy
6. cyoA (Cytochrome bo(3) ubiquinol oxidase subunit 2, UniProt P0ABJ1), 1 copy
7. cyoC (Cytochrome bo(3) ubiquinol oxidase subunit 3, UniProt P0ABJ3), 1 copy
8. cyoD (Cytochrome bo(3) ubiquinol oxidase subunit 4, UniProt P0ABJ6), 1 copy

EC: 7.1.1.3
Rhea reactions: RHEA:30251
PDB structures: 1fft
Evidence: physical interaction evidence used in manual assertion (ECO:0000353); intact:EBI-8697873
References: PMID 11017202